MNXR117479: NAD(P)H dehydrogenase (plastoquinone)

Reaction: NAD(P) (MNXM137) + plastoquinol-9 (MNXM6387) = NAD(P)H (MNXM162231) + plastoquinone-9 (MNXM732531)
Not balanced or not checked.
EC numbers: 1.6.5.2 (NAD(P)H dehydrogenase (quinone))

The same reaction in each source database:
- MetaCyc RXN-12303 (NAD(P)H dehydrogenase (plastoquinone)): a plastoquinone + NAD(P)H + H+ <=> a plastoquinol + NAD(P)+
- ModelSEED rxn22764 (NAD(P)H dehydrogenase (plastoquinone); RXN-12303.c): H+ + Plastoquinone A + NADH-P-OR-NOP = Plastoquinol-9 + NAD-P-OR-NOP
- ModelSEED rxn43944 (NAD(P)H dehydrogenase (plastoquinone)): H+ + NADH-P-OR-NOP + PLASTOQUINONE = Plastoquinol-9 + NAD-P-OR-NOP
